CTP biosynthesis via de novo pathway in Erwinia tasmaniensis (strain DSM 17950 / CFBP 7177 / CIP 109463 / NCPPB 4357 / Et1/99)

Class: Pyrimidine metabolism

Sub-pathway: CTP from UDP
Step 2 of 2: CTP synthase, gene pyrG (ETA_27210), UniProt B2VFY9, EC 6.3.4.2
  UTP + L-glutamine + ATP + H2O = CTP + L-glutamate + ADP + phosphate + 2 H(+) [RHEA:26426]
  L-glutamine + H2O = L-glutamate + NH4(+) [RHEA:15889]
  UTP + NH4(+) + ATP = CTP + ADP + phosphate + 2 H(+) [RHEA:16597]
  Regulation: Allosterically activated by GTP, when glutamine is the substrate; GTP has no effect on the reaction when ammonia is the substrate. The allosteric effector GTP functions by stabilizing the protein conformation that binds the tetrahedral intermediate(s) formed during glutamine hydrolysis. Inhibited by the product CTP, via allosteric rather than competitive inhibition.
  Function: Catalyzes the ATP-dependent amination of UTP to CTP with either L-glutamine or ammonia as the source of nitrogen. Regulates intracellular CTP levels through interactions with the four ribonucleotide triphosphates.
  Evidence for the pathway: by sequence model
